Reactions and enzymes of one metabolic pathway
1. ATP + choline = ADP + phosphocholine
   enzyme: choline kinase (EC 2.7.1.32) [Homo sapiens CHKA, CHKB; Mus musculus Chka, Chkb; Saccharomyces cerevisiae S288C CKI1; Arabidopsis thaliana CK1, At1g74320, At4g09760]; ethanolamine kinase (EC 2.7.1.82) [Homo sapiens CHKA, CHKB, ETNK1, ETNK2; Mus musculus Chka, Chkb, Etnk1, Etnk2; Saccharomyces cerevisiae S288C EKI1; Arabidopsis thaliana EMB1187]
   note: natural substrates
   ids: KEGG R01021; MetaCyc CHOLINE-KINASE-RXN; SABIO-RK 1310; BRENDA BR47772
2. CTP + phosphocholine = diphosphate + CDP-choline
   enzyme: choline-phosphate cytidylyltransferase (EC 2.7.7.15) [Homo sapiens PCYT1A, PCYT1B; Mus musculus Pcyt1a, Pcyt1b; Saccharomyces cerevisiae S288C PCT1; Arabidopsis thaliana CCT1, CCT2]; N-methylphosphoethanolamine cytidylyltransferase (EC 2.7.7.57)
   note: natural substrates
   ids: KEGG R01890; MetaCyc 2.7.7.15-RXN; SABIO-RK 1949; BRENDA BR47864
3. CDP-choline + 1,2-diacyl-sn-glycerol = CMP + a phosphatidylcholine
   enzyme: ethanolaminephosphotransferase (EC 2.7.8.1) [Homo sapiens CEPT1, SELENOI; Mus musculus Cept1, Selenoi; Saccharomyces cerevisiae S288C EPT1; Arabidopsis thaliana AAPT1, AAPT2]; diacylglycerol cholinephosphotransferase (EC 2.7.8.2) [Homo sapiens CEPT1, CHPT1; Mus musculus Cept1, Chpt1; Saccharomyces cerevisiae S288C CPT1, EPT1; Arabidopsis thaliana AAPT1, AAPT2]
   note: natural substrates
   ids: KEGG R01321; MetaCyc RXN-5781; SABIO-RK 1535; BRENDA BR47989
Gene names in square brackets are Swiss-Prot proteins with that EC number.

Pathway: phosphatidylcholine biosynthesis I (MetaCyc pathway; reactions matched in BKMS-react)